A drug

[Properties]
  Formula: C22H30O2S
  Exact mass: 358.1967
  Mol weight: 358.54

[Efficacy]
  Antineoplastic

The drug described above: Salirasib (INN/USAN)
KEGG drug D08995

[Comment]
  Treatment of neoplasms

[Cross-references]
  CAS: 162520-00-5
  PubChem: 96025678
  ChEBI: 177460
  LigandBox: D08995
  NIKKAJI: J653.317E
